CRL3 E3 ubiquitin ligase complex, KBTBD4 variant
Organism: Homo sapiens
Complex Portal accession: CPX-8927
Also called: CRL3-KBTBD4 complex
Assembly: Heterohexamer

E3 ubiquitin ligase which catalyzes the transfer of ubiquitin from an E2 enzyme to a substrate bound to a substrate receptor by promoting the formation of an isopeptide bond between the Ub carboxy-terminus and specific lysine side chains on the substrate.CRL3-KBTBD4 target proteins include components of the LSD1/RCOR1 corepressor complex for proteasomal degradation, hence re-establishing the transcripition-activating dimethyl-lysine-4 histone and acetyl-lysine-27 histone H3 epigenetic marks.

Properties: The cullin protein (CUL3) acts as an assembly factor that provides a scaffold for assembly of a RING box-domain protein (RBX1) and a BTB (Bric-a-brac, Tramtrack, and Broad) domain-containing proteins as substrate receptor. The BTB adaptor domain dimerizes and recruits two CUL3 subunits into the CRL3 complex via an 8 amino acid N-terminal extension sequence of CUL3 which enables binding to the 3-box, a two-helix extension of the BTB domain, in a hydrophobic groove centrally located between the BTB and BACK domains of the adaptor. The BTB-containing proteins typically host a second protein-protein interaction domain, so that a single subunit functions as both adaptor and substrate-recognition module.

Gene Ontology: Cul3-RING ubiquitin ligase complex (GO:0031463); proteasome-mediated ubiquitin-dependent protein catabolic process (GO:0043161); ubiquitin binding (GO:0043130); ubiquitin protein ligase activity (GO:0061630)

Components:
- RBX1 (E3 ubiquitin-protein ligase RBX1, UniProt P62877), 2 copies
- CUL3 (Cullin-3, UniProt Q13618), 2 copies
- KBTBD4 (Kelch repeat and BTB domain-containing protein 4, UniProt Q9NVX7), 2 copies

EC: 2.3.2.32
Evidence: physical interaction evidence used in manual assertion (ECO:0000353)
References: PMID 37628845